EC 2.7.4.6: nucleoside-diphosphate kinase (BRENDA) (part 8 of 14)
Reaction: ATP + nucleoside diphosphate = ADP + nucleoside triphosphate

Source tissue (continued):
- seedling (increased expression at day 3-4 in seedlings germinated in the dark, highly expressed in hooks of seedlings); Brassica rapa subsp. oleifera [Shin 2004]
- seedling (increased expression from day 2-5 in seedlings germinated in the dark, highly expressed in hooks of seedlings); Brassica rapa subsp. oleifera [Shin 2004]
- shoot; Triticum aestivum, Pisum sativum [Parks 1973]
- skeletal muscle (intermediate expression); Homo sapiens [Lacombe 2018]
- spleen; Mus musculus, Rattus norvegicus [Hemmerich 1992a, Parks 1973]
- stem (high expression); Oryza sativa Japonica Group [Zhou 2017]
- tapetum; Arabidopsis thaliana [Hammargren 2007b]
- TBY-2 cell; Nicotiana tabacum [Valenti 2007]
- TBY-2 cell (i.e. Tobacco Bright Yellow 2 cells); Nicotiana tabacum [Valenti 2007]
- testis (low expression); Homo sapiens [Lacombe 2018]
- thymus; Bos taurus, Homo sapiens, Rattus norvegicus [Nakamura 1966, Hemmerich 1992a, Parks 1973]
- Tobacco Bright Yellow 2 cell; Nicotiana tabacum [Valenti 2007]
- trypomastigote; Trypanosoma cruzi [Pereira 2014]
- trypomastigote (the isoenzyme form TcNDPK3 is found only in the bloodstream trypomastigotes. TcNDPK3 mRNA is also detected at lower levels in amastigotes suggesting regulation at protein and mRNA level); Trypanosoma cruzi [Los Milagros Camara 2017]
- tuber; Solanum chacoense [Dorion 2006]
- xylem (pole pericycle); Arabidopsis thaliana [Dorion 2018]

Post-translational modification:
- glutathionylation (NDPK1 undergoes glutathionylation at Cys43); Arabidopsis thaliana [Luzarowski 2017]
- phosphoprotein; Streptomyces coelicolor, Natrialba magadii [Brodbeck 1996, Polosina 1998]
- phosphoprotein (GTP (but not ATP) promotes serine phosphorylation of NDPK. Further rising [AMP] promotes serine phosphorylation (only with GTP) but inhibits histidine phosphorylation of NDPK from both donors, phosphorylation is inhibited when the reaction is performed in the presence of 1 mM AMP); Mus musculus, Homo sapiens, Ovis aries [Treharne 2009]
- phosphoprotein (NDPK2 performs autophosphorylation); Arabidopsis thaliana [Verslues 2007]
- phosphoprotein (autophosphorylation); Mycolicibacterium smegmatis, Pisum sativum [Arumugam 2012, Haque 2010]
- phosphoprotein (autophosphorylation or intermolecular transphosphorylation of the enzyme (NDPK-In) leads to the formation of phosphoester bonds stable in acidic solution); Avena sativa [Hetmann 2016]
- phosphoprotein (phosphorylation at residue H118); Homo sapiens [Adam 2020]
- phosphoprotein (the enzyme performs autophosphorylation at His118); Rattus norvegicus, Homo sapiens [Wieland 2007]
- phosphoprotein (the molten globule folding intermediate can bind ATP and be autophosphorylated); Homo sapiens [Mocan 2007]
- phosphoprotein (the presence of diethyl dicarbonate inhibits the autophosphorylation of Ndk); Bacillus anthracis [Misra 2009]
- proteolytic modification (25000 Da, precursor protein, 18500 Da and 17400 Da, mature enzyme forms starting at amino acids 65 and 78 resp.); Pisum sativum [Sharma 2007]

Variants:
- NDPK3a induction by sugars is reduced in AtWrky4 and AtWrky34 knockout mutants, Wrky4 and Wrky34 are transcription factor proteins involved in sugar induction and response, overview; Arabidopsis thaliana [Hammargren 2008]
- a ndpk2 knockout mutant shows increased salt stress sensitivity compared to the wild-type enzyme. The sos2-2/ndpk2 double mutant is more salt sensitive than a sos2-2 single mutant, and does not hyperaccumulate H2O2 in response to salt stress; Arabidopsis thaliana [Verslues 2007]
- antisense knockdown of nucleoside diphosphate kinase, the stable mutant Mtb Ndk-AS displays attenuated intracellular survival along with reduced persistence in the lungs of infected mice. In the generated mutant strain Mtb Ndk-AS the Ndk protein expression is undetectable. ROS production is inhibited in the presence of Mtb Ndk; Mycobacterium tuberculosis [Sun 2013]
- construction of CAT-1 and NDK-1 double mutants, cat-1/ndk-1-1 and cat-1/ndk-1-2, by crossing single mutants of cat-1RIP and ndk-1P72H, which are catalytically inactive, overview; Neurospora crassa [Wang 2007]
- construction of chimeric mutants of NDP kinase alpha and NDP kinase beta, i.e. NDP kinase alpha1-130beta131-152 and NDP kinase beta1-130alpha131-152; Rattus norvegicus [Orlov 2007]
- immobiliztaion of the purified recombinant enzyme on N-hydroxysuccinimide HS-activated HP resin; Pisum sativum [Johansson 2008]
- the Pyrobaculum aerophilum NDP kinase sequence contains two unique segments not present in other NDP kinases, comprising residues 66–100 and 156–165. Deletion mutants of the NDP kinase lacking either or both of these inserts have an altered substrate specificity, allowing dGTP as the phosphate donor. A structural analysis of the evolved NDP kinase in conjunction with mutagenesis experiments suggests that the substrate specificity of the enzyme is related to the presence of these two inserts; Pyrobaculum aerophilum [Pédelacq 2005]
- transgenic Solanum tubersoum plants overexpressing the Arabidopsis thaliana NDPK2 isozyme show reduced sensitivity to stress caused by methyl viologen, i.e. reactive oxigen species, or salt or heat, compared to the wild-type plants, overview; Arabidopsis thaliana [Tang 2008]
- transgenic plants bearing gene for enzyme antisense RNA, inhibition of cell elongation process; Oryza sativa [Pan 2000]
- A117D (complete loss of nucleoside diphosphate kinase activity, but no loss of nuclease activity); Pisum sativum [Hammargren 2007a]
- A134E (site-directed mutagenesis, the mutant forms a dimer in analogy to the wild-type enzyme of Halomonas sp., which possesses an E134 residue, overview); Pseudomonas sp. [Tokunaga 2008a]
- A134E/A135E (site-directed mutagenesis, the mutant shows decreased oligomerization compared to the wild-type enzyme); Pseudomonas sp. [Tokunaga 2008b]
- A77T (site-directed mutagenesis, the mutant shows an altered import behaviour into chloroplasts compared to the wild-type enzyme, overview); Pisum sativum [Sharma 2007]
- C139S (site-directed mutagenesis, the mutation in the dimeric nucleoside diphosphate kinase generates a catalytically competent enzyme monomer); Halomonas sp. [Tokunaga 2014]
- C139S (site-directed mutagenesis, the mutation in the dimeric nucleoside diphosphate kinase generates a catalytically competent enzyme monomer. Substitution of Cys139 for Ser causes dissociation of dimeric CsNDK into monomer in Tris buffer, and the mutant CsNDK becomes more susceptible to endproteinase GluC cleavage, which is suppressed by an NDK substrate, ATP); Chromohalobacter salexigens [Tokunaga 2014]
- C139S (the mutant forms a dimer); Chromohalobacter salexigens [Tokunaga 2010]
- construction of a C-terminally truncated mutant, truncation of the C-terminal arginine-threonine-arginine (RTR) residues leads to the instability of the tertiary structure resulting in reduced kinase activity compared to wild-type, mutant crystal structure analysis; Acinetobacter baumannii [Hu 2015]
- D112S (the mutant shows reduced specific activity compared to the wild type enzyme); Halobacterium salinarum [Ishibashi 2011]
- D135A/E136T (site-directed mutagenesis); Pseudoalteromonas sp. [Yonezawa 2015]
- D148C (the mutation enhances stability and folding in low salt solution by S-S bond. The mutant shows increased thermal stability by about 10°C in 0.2 M NaCl over the wild type enzyme); Halobacterium salinarum [Ishibashi 2012]
- D58G (the mutant shows strongly reduced specific activity compared to the wild type enzyme); Halobacterium salinarum [Ishibashi 2011]
- D58G/D63G (the mutant shows no refolding enhancement and strongly reduced specific activity compared to the wild type enzyme); Halobacterium salinarum [Ishibashi 2011]
- D63G (the mutant shows slightly reduced specific activity compared to the wild type enzyme); Halobacterium salinarum [Ishibashi 2011]
- D93N (less stable than wild-type enzyme. The Tm-value of the mutant enzyme is 48.4°C, compared to 76.1°C for the wild-type enzyme); Mycobacterium tuberculosis [Dautant 2019]
- D93N (site-directed mutagenesis, the mutation breaks the intersubunit salt bridge Arg80-Asp93 which contributes to the thermal stability of the hexamer. The mutant thermal stability dramatically decreases by 27.6°C to 48.4°C, compared to 76°C for the wild-type enzyme); Mycobacterium tuberculosis [Georgescauld 2014]
- D93N (the mutation dramatically decreases protein thermal stability (Tm value of 43.4°C) but is still hexameric and retains full activity. The mutant hexamer is stable and active up to 2.5 M guanidine hydrochloride); Mycobacterium tuberculosis [Georgescauld 2013]
- E134A (site-directed mutagenesis, the mutant forms a tetramer in analogy to the wild-type enzyme of Pseudomonas sp., which possesses an A134 residue, overview); Halomonas sp. #593 [Tokunaga 2008a]
- E134A (the mutant forms a tetramer and shows 119% specific activity compared to the wild type enzyme); Halomonas sp. #593 [Arai 2012]
- E134A/E135A (site-directed mutagenesis, the mutant shows increased oligomerization compared to the wild-type enzyme); Halomonas sp. #593 [Tokunaga 2008b]
- E136T (the mutant forms a dimer); Chromohalobacter salexigens [Tokunaga 2010]
- E205K (the mutation of isoform NDPK2 is associated with paraquat resistance); Pisum sativum [Haque 2010]
- E28A site-directed mutagenesis the mutation interrupts the secondary structure of the protein leading to declined enzymatic activity compared to wild-type; Acinetobacter baumannii [Hu 2015]
- G114D (inactive mutant enzyme, dissociates more than wild-type enzyme in low salt buffer); Halobacterium salinarum [Ishibashi 2009]
- G114D (the mutant, which forms a dimer in low salt solution, is strongly stabilized by His-tag to form a stable hexamer and shows strongly reduced specific activity compared to the wild type enzyme); Halobacterium salinarum [Ishibashi 2011]
- G114K (active mutant enzyme, refolds in 1M NaCl after heat-denaturation, under which the wild-type enzyme and mutant enzyme G114S proteins show no refolding); Halobacterium salinarum [Ishibashi 2009]
- G114R (once folded, the mutant enzyme is stable even in low salt buffer); Halobacterium salinarum [Ishibashi 2009]
- G114R (random mutagenesis, the mutant enzyme shows increased thermal stability and refolding after salt treatment compared to the wild-type enzyme, substrate specificity and kinetic of the mutant enzyme, overview); Halobacterium salinarum [Ishibashi 2007]
- G114R (wild-type enzyme is a hexamer at 25°C and dissociates to dimer at 35°C in low salt medium. Mutant maintains hexameric structure at both 25 and 35°C. Refolding of heat-denatured wild-type enzyme requires salt concentrations above 2 M. Mutant G114R efficiently refolds in presence of 1 M NaCl. Residue 114 is in close proximity to E155 of the neighboring subunit in the enzyme hexamer. In the mutant, R114 may stabilize the hexameric subunit assembly); Halobacterium salinarum [Ishibashi 2007]
- G114S (active mutant enzyme, dissociates as extensively as the wild-type enzyme as low salt buffer); Halobacterium salinarum [Ishibashi 2009]
- G134A/E136T (the mutant forms a tetramer); Chromohalobacter salexigens [Tokunaga 2010]
- G134A/E136T/C139S (the mutant forms a tetramer); Chromohalobacter salexigens [Tokunaga 2010]
- G134A/N135A/E136T (the mutant forms a tetramer); Chromohalobacter salexigens [Tokunaga 2010]
- G134E (the mutant forms a dimer); Chromohalobacter salexigens [Tokunaga 2010]
- G134E/E136T (the mutant forms a dimer); Chromohalobacter salexigens [Tokunaga 2010]
- G134EA (the mutant forms a dimer); Chromohalobacter salexigens [Tokunaga 2010]
- G19V (the mutation rigidifies the 43-63 loop in Ndk, using GTP as the phosphate donor a 300fold reduction in phosphotransferase activity is observed); Bacillus anthracis [Misra 2009]
- H115Q (H115Q is incompetent in autophosphorylation, confirming the role of histidine as a phosphate acceptor); Bacillus anthracis [Misra 2009]
- H117A (activity almost completely abolished); Pisum sativum [Johansson 2004]
- H117A (no effect on nuclease activity); Mycobacterium tuberculosis [Kumar 2005]
- H117D/S119A (activity almost completely abolished); Pisum sativum [Johansson 2004]
- H117N (site-directed mutagenesis, the mutant His117N fused with GFP is inactive); Trypanosoma cruzi [Pereira 2014]
- H117Q (significant loss of activity with ATP and GTP); Mycobacterium tuberculosis [Chopra 2003]
- H117Q (site-directed mutagenesis, inactive mutant); Pseudomonas aeruginosa [Kim 2014]
- H117Q (the mutation abolishes the ATPase and GTPase activities of the recombinant enzyme in vitro to almost 4.75- and 2fold, respectively. The mutation also reduces the autophosphorylation activity, almost 5fold); Mycolicibacterium smegmatis [Arumugam 2012]
- H117Q (then active site mutant H117Q loses kinase activity); Aspergillus fumigatus [Hu 2019]
- H118C (the mutant of isozyme NDPKB is catalytically inactive); Homo sapiens [Morin-Leisk 2008]
- H118G/F60W (mutant engineered for following intrinsic fluorescence during substrate binding, crystallization data); Homo sapiens [Chen 2003]
- H118N/S120G (site-directed mutagenesis, the mutant is inactive and expressed as insoluble protein in inclusion bodies); Homo sapiens [Mocan 2007]
- H122G (study of chemical rescue for ATP attack, crystallization data); Dictyostelium discoideum [Admiraal 1999]
- H197C (NDPK2 kinase site mutant); Arabidopsis thaliana [Shen 2008]
- H197C (no enzymatic activity, stimulates GTPase activites of Pra2 and Pra3, EC 3.6.5.2, in the same manner as wild-type NDPK2); Arabidopsis thaliana [Shen 2008]
- H266L (generation of a Gbeta1gamma2-dimer carrying a single amino acid exchange at the intermediately phosphorylated His266 in the beta1 subunit, the mutant is termed Gbeta1H266Lgamma2, the mutant is integrated into heterotrimeric G proteins in rat cardiomyocytes but is deficient in intermediate Gbeta phosphorylation, mutant overexpression suppresses basal cAMP formation as well as the basal contractility up to 50-55% compared to the wild-type enzyme, overview); Rattus norvegicus [Hippe 2007]
- H49Q (no effect on activity); Mycobacterium tuberculosis [Chopra 2003]
- H52A (unable to complement NdK deficient Pseudomonas aeruginosa, Km values similar to wild type protein but significantly reduced turnover); Mycobacterium tuberculosis [Tiwari 2004]
- H53Q (no effect on activity); Mycobacterium tuberculosis [Chopra 2003]
- H53Q (unable to complement NdK deficient Pseudomonas aeruginosa, Km values similar to wild type protein but significantly reduced turnover); Mycobacterium tuberculosis [Tiwari 2004]
- I12L (the mutation of isoform NDPK2 is associated with paraquat resistance); Pisum sativum [Haque 2010]
- K10A (no phosphotransfer activity); Mycobacterium tuberculosis [Tiwari 2004]
- K10A (nuclease activity completely abolished); Mycobacterium tuberculosis [Kumar 2005]
- K135L (isoform B, mutation in dimeric interface, defective DNA-binding and reduced stability of enzyme); Homo sapiens [Kim 2001]
- K16A (specific activity drastically reduced); Dictyostelium discoideum [Schneider 2001]
- K16R (specific activity drastically reduced); Dictyostelium discoideum [Schneider 2001]
- K29A (no phosphotransfer activity); Mycobacterium tuberculosis [Tiwari 2004]
- K56E/R58E (site-directed mutation of the residues required for membrane phospholipid binding, the NDKB mutant is defective in anionic phospholipid binding); Rattus norvegicus [Baughman 2008]
- L225stop (C-terminal deletion mutant); Arabidopsis thaliana [Shen 2008]
- L225stop (increased enzymatic activity, stimulates GTPase activites of Pra2 and Pra3, EC 3.6.5.2, in the same manner as wild-type NDPK2); Arabidopsis thaliana [Shen 2008]
- LP175S (no interaction between NDPK2 and small G proteins, EC 3.6.5.2); Arabidopsis thaliana [Shen 2008]
- N111L (a HisN111L mutant with an N-terminal extension sequence containing hexa-His tag has enhanced salt requirements for enzymatic activity and refolding even though the secondary structure of the HisN111L mutant is confirmed to be similar to the control); Halobacterium salinarum [Ishibashi 2013]
- N69H (isoform B, mutation in dimeric interface, defective DNA-binding and reduced stability of enzyme); Homo sapiens [Kim 2001]
- P175S (NDPK2 kinase site mutant); Arabidopsis thaliana [Shen 2008]
- P175S (stimulates GTPase activites of Pra2 and Pra3, EC 3.6.5.2, with a slight reduction compared to wild-type NDPK2); Arabidopsis thaliana [Shen 2008]
- P45S (the mutation of isoform NDPK3 is associated with paraquat resistance); Pisum sativum [Haque 2010]
- P72H (mutant strain is hypersensitive to oxidative and heat stress and shows a decrease in the levels of catalase isoforms Cat-1 and Cat-3 induced by stress and illumination. Catalase Cat-1 interacts with nucleoside diphosphate kinase); Neurospora crassa [Yoshida 2006a]
- P95S (site-directed mutagenesis, mutation in Pro95 and in the C-terminus destabilize the hexamer fused with GFP); Trypanosoma cruzi [Pereira 2014]
- R104A (no phosphotransfer activity); Mycobacterium tuberculosis [Tiwari 2004]
- R230stop (C-terminal deletion mutant); Arabidopsis thaliana [Shen 2008]
- R230stop (increased enzymatic activity, stimulates GTPase activites of Pra2 and Pra3, EC 3.6.5.2, in the same manner as wild-type NDPK2); Arabidopsis thaliana [Shen 2008]
- R31C (the mutation destabilizes the hexameric assembly, and causes dissociation to less active dimers at low salt concentrations); Haloarcula quadrata [Yamamura 2009]
- R34G (isoform B, mutation in dimeric interface, defective DNA-binding and reduced stability of enzyme); Homo sapiens [Kim 2001]
- R63D (site-directed mutagenesis, the mutant shows an altered import behaviour into chloroplasts compared to the wild-type enzyme, overview); Pisum sativum [Sharma 2007]
- R74D (site-directed mutagenesis, the mutant shows an altered import behaviour into chloroplasts compared to the wild-type enzyme, overview); Pisum sativum [Sharma 2007]
- R80A (less stable than wild-type enzyme. Mutation abolishes the six intersubunit salt bridges. Compensatory stabilizing mechanisms appear for R80A mutant. The R80A mutant crystallizes into space group I222 that is unusual for nucleoside diphosphate kinases, and its hexameric structure reveals the occurrence at the trimer interface of a stabilizing hydrophobic patch around the mutation. The Tm-value of the mutant enzyme is 69.0°C, compared to 76.1°C for the wild-type enzyme); Mycobacterium tuberculosis [Dautant 2019]
- R80N (less stable than wild-type enzyme. Mutation abolishes the six intersubunit salt bridges. The Tm-value of the mutant enzyme is 69.3 °C, compared to 76.1°C for the wild-type enzyme); Mycobacterium tuberculosis [Dautant 2019]
- R80N (site-directed mutagenesis, the mutation affects the intersubunit salt bridge Arg80-Asp93 which contributes to the thermal stability of the hexamer. The mutant thermal stability dramatically decreases by 8.0°C to 68°C, compared to 76°C for the wild-type enzyme. In mutant R80N, the salt bridge is replaced by intersubunit hydrogen bonds that contribute to the thermal stability of the hexamer); Mycobacterium tuberculosis [Georgescauld 2014]
- R86A (no phosphotransfer activity); Mycobacterium tuberculosis [Tiwari 2004]
- R90D (site-directed mutagenesis, the mutant does not bind to cardiolipin); Homo sapiens [Tokarska-Schlattner 2008]
- S119A (reduced serine phosphorylation, only modest decrease of activity); Pisum sativum [Johansson 2004]
- S120G (mutant identified in aggressive neuroblastomas, crystallization data); Homo sapiens [Giraud 2006]
- S120G (naturally mutation occuring in neuroblastoma, the mutant has a folding defect, the urea-denatured protein cannot refold in vitro); Homo sapiens [Mocan 2007]
- S69A (6% and 14% of wild type activity using dCDP or dTDP as substrate respectively, changes in subunit composition with increasing number of tetramers and dimers); Pisum sativum [Johansson 2004]
- S69A (complete loss of nucleoside diphosphate kinase activity, but no loss of nuclease activity); Pisum sativum [Hammargren 2007a]
- S69A/S119A (activity almost completely abolished); Pisum sativum [Johansson 2004]
- V83F (the structure of the mutant enzyme is not stable at higher temperature); Aspergillus fumigatus [Hu 2019]
- Y50F (unable to complement NdK deficient Pseudomonas aeruginosa, no phosphotransfer activity); Mycobacterium tuberculosis [Tiwari 2004]
- Y56A (specific activity drastically reduced); Dictyostelium discoideum [Schneider 2001]

References:
[Nakamura 1966] Nakamura, H.; Sugino, Y. Metabolism of deoxyribonucleotides. 3. Purification and some properties of nucleoside diphosphokinase of calf thymus (1966), J. Biol. Chem., 241, 4917-4922.
[Hemmerich 1992a] Hemmerich, S.; Pecht, I. Oligomeric structure and autophosphorylation of nucleoside diphosphate kinase from rat mucosal mast cells (1992), Biochemistry, 31, 4580-4587.
[Parks 1973] Parks, R.E.; Agarwal, R.P. Nucleoside diphosphokinases (1973), The Enzymes,3rd Ed. (Boyer,P. D. ,ed. ), 8, 307-333.
[Schneider 2001] Schneider, B.; Babolat, M.; Xu, Y.W.; Janin, J.; Veron, M.; Deville-Bonne, D. Mechanism of phosphoryl transfer by nucleoside diphosphate kinase pH dependence and role of the active site Lys16 and Tyr56 residues (2001), Eur. J. Biochem., 268, 1964-1971.
[Brodbeck 1996] Brodbeck, M.; Rohling, A.; Wohlleben, W.; Thompson, C.J.; Susstrunk, U. Nucleoside-diphosphate kinase from Streptomyces coelicolor (1996), Eur. J. Biochem., 239, 208-213.
[Pan 2000] Pan, L.; Kawai, M.; Yano, A.; Uchimiya, H. Nucleoside diphosphate kinase required for coleoptile elongation in rice (2000), Plant Physiol., 122, 447-452.
[Polosina 1998] Polosina, Y.Y.; Jarrell, K.F.; Fedorov, O.V.; Kostyukova, A.S. Nucleoside diphosphate kinase from haloalkaliphilic archaeon Natronobacterium magadii: purification and characterization (1998), Extremophiles, 2, 333-338.
[Chen 2003] Chen, Y.; Gallois-Montbrun, S.; Schneider, B.; Veron, M.; Morera, S.; Deville-Bonne, D.; Janin, J. Nucleotide Binding to Nucleoside Diphosphate Kinases: X-ray Structure of Human NDPK-A in Complex with ADP and Comparison to Protein Kinases (2003), J. Mol. Biol., 332, 915-926.
[Admiraal 1999] Admiraal, S.J.; Schneider, B.; Meyer, P.; Janin, J.; Veron, M.; Deville-Bonne, D.; Herschlag, D. Nucleophilic Activation by Positioning in Phosphoryl Transfer Catalyzed by Nucleoside Diphosphate Kinase (1999), Biochemistry, 38, 4701-4711.
[Kim 2001] Kim, S.Y.; Song, E.J.; Chang, K.H.; Kim, E.; Chae, S.K.; Lee, H.; Lee, K.J. Oligomeric structures determine the biochemical characteristics of human nucleoside diphosphate kinases (2001), J. Biochem. Mol. Biol., 34, 355-364.
[Chopra 2003] Chopra, P.; Singh, A.; Koul, A.; Ramachandran, S.; Drlica, K.; Tyagi, A.K.; Singh, Y. Cytotoxic activity of nucleoside diphosphate kinase secreted from Mycobacterium tuberculosis (2003), Eur. J. Biochem., 270, 625-634.
[Tiwari 2004] Tiwari, S.; Kishan, K.V.; Chakrabarti, T.; Chakraborti, P.K. Amino acid residues involved in autophosphorylation and phosphotransfer activities are distinct in nucleoside diphosphate kinase from Mycobacterium tuberculosis (2004), J. Biol. Chem., 279, 43595-43603.
[Shin 2004] Shin, D.H.; In, J.G.; Lim, Y.P.; Hasunuma, K.; Choi, K.S. Molecular cloning and characterization of nucleoside diphosphate (NDP) kinases from Chinese cabbage (Brassica campestris) (2004), Mol. Cells, 17, 86-94.
[Kumar 2005] Kumar, P.; Verma, A.; Saini, A.K.; Chopra, P.; Chakraborti, P.K.; Singh, Y.; Chowdhury, S. Nucleoside diphosphate kinase from Mycobacterium tuberculosis cleaves single strand DNA within the human c-myc promoter in an enzyme-catalyzed reaction (2005), Nucleic Acids Res., 33, 2707-2714.
[Johansson 2004] Johansson, M.; Mackenzie-Hose, A.; Andersson, I.; Knorpp, C. Structure and mutational analysis of a plant mitochondrial nucleoside diphosphate kinase. Identification of residues involved in serine phosphorylation and oligomerization (2004), Plant Physiol., 136, 3034-3042.
[Valenti 2007] Valenti, D.; Vacca, R.A.; de Pinto, M.C.; De Gara, L.; Marra, E.; Passarella, S. In the early phase of programmed cell death in Tobacco Bright Yellow 2 cells the mitochondrial adenine nucleotide translocator, adenylate kinase and nucleoside diphosphate kinase are impaired in a reactive oxygen species-dependent manner (2007), Biochim. Biophys. Acta, 1767, 66-78.
[Hippe 2007] Hippe, H.J.; Luedde, M.; Lutz, S.; Koehler, H.; Eschenhagen, T.; Frey, N.; Katus, H.A.; Wieland, T.; Niroomand, F. Regulation of cardiac cAMP synthesis and contractility by nucleoside diphosphate kinase B/G protein beta gamma dimer complexes (2007), Circ. Res., 100, 1191-1199.
[Yoshida 2006a] Yoshida, Y.; Ogura, Y.; Hasunuma, K. Interaction of nucleoside diphosphate kinase and catalases for stress and light responses in Neurospora crassa (2006), FEBS Lett., 580, 3282-3286.
[Hammargren 2007a] Hammargren, J.; Salinas, T.; Marechal-Drouard, L.; Knorpp, C. The pea mitochondrial nucleoside diphosphate kinase cleaves DNA and RNA (2007), FEBS Lett., 581, 3507-3511.
[Ishibashi 2007] Ishibashi, M.; Tatsuda, S.; Izutsu, K.; Kumeda, K.; Arakawa, T.; Tokunaga, M. A single Gly114Arg mutation stabilizes the hexameric subunit assembly and changes the substrate specificity of halo-archaeal nucleoside diphosphate kinase (2007), FEBS Lett., 581, 4073-4079.
[Giraud 2006] Giraud, M.F.; Georgescauld, F.; Lascu, I.; Dautant, A. Crystal structures of S120G mutant and wild type of human nucleoside diphosphate kinase A in complex with ADP (2006), J. Bioenerg. Biomembr., 38, 261-264.
[Sharma 2007] Sharma, R.; Soll, J.; Boelter, B. Import and localisation of nucleoside diphosphate kinase 2 in chloroplasts (2007), J. Plant Res., 120, 451-456.
[Dorion 2006] Dorion, S.; Matton, D.P.; Rivoal, J. Characterization of a cytosolic nucleoside diphosphate kinase associated with cell division and growth in potato (2006), Planta, 224, 108-124.
[Mocan 2007] Mocan, I.; Georgescauld, F.; Gonin, P.; Thoraval, D.; Cervoni, L.; Giartosio, A.; Dabernat-Arnaud, S.; Crouzet, M.; Lacombe, M.; Lascu, I. Protein phosphorylation corrects the folding defect of the neuroblastoma (S120G) mutant of human nucleoside diphosphate kinase A/Nm23-H1 (2007), Biochem. J., 403, 149-156.
[Orlov 2007] Orlov, N.I.a.; Ishijima, Y.; Orlov, D.N.; Orlova, T.G.; Burstein, E.A.; Kimura, N. Investigation of chimerical and tagged forms of recombinant rat nucleoside diphosphate kinases alpha and beta. Interaction with rhodopsin-transducin complex and thermal stability (2007), Biochemistry (Moscow), 72, 835-842.
[Morin-Leisk 2008] Morin-Leisk, J.; Lee, T.H. Nucleotide-dependent self-assembly of nucleoside diphosphate kinase (NDPK) in vitro (2008), Biochim. Biophys. Acta, 1784, 2045-2051.
[Shen 2008] Shen, Y.; Han, Y.J.; Kim, J.I.; Song, P.S. Arabidopsis nucleoside diphosphate kinase-2 as a plant GTPase activating protein (2008), BMB Rep., 41, 645-650.
[Baughman 2008] Baughman, C.; Morin-Leisk, J.; Lee, T. Nucleoside diphosphate kinase B (NDKB) scaffolds endoplasmic reticulum membranes in vitro (2008), Exp. Cell Res., 314, 2702-2714.
[Tokunaga 2008a] Tokunaga, H.; Ishibashi, M.; Arisaka, F.; Arai, S.; Kuroki, R.; Arakawa, T.; Tokunaga, M. Residue 134 determines the dimer-tetramer assembly of nucleoside diphosphate kinase from moderately halophilic bacteria (2008), FEBS Lett., 582, 1049-1054.
[Tokarska-Schlattner 2008] Tokarska-Schlattner, M.; Boissan, M.; Munier, A.; Borot, C.; Mailleau, C.; Speer, O.; Schlattner, U.; Lacombe, M.L. The nucleoside diphosphate kinase D (NM23-H4) binds the inner mitochondrial membrane with high affinity to cardiolipin and couples nucleotide transfer with respiration (2008), J. Biol. Chem., 283, 26198-26207.
[Verslues 2007] Verslues, P.E.; Batelli, G.; Grillo, S.; Agius, F.; Kim, Y.S.; Zhu, J.; Agarwal, M.; Katiyar-Agarwal, S.; Zhu, J.K. Interaction of SOS2 with nucleoside diphosphate kinase 2 and catalases reveals a point of connection between salt stress and H2O2 signaling in Arabidopsis thaliana (2007), Mol. Cell. Biol., 27, 7771-7780.
[Wang 2007] Wang, N.; Yoshida, Y.; Hasunuma, K. Catalase-1 (CAT-1) and nucleoside diphosphate kinase-1 (NDK-1) play an important role in protecting conidial viability under light stress in Neurospora crassa (2007), Mol. Genet. Genomics, 278, 235-242.
[Wieland 2007] Wieland, T. Interaction of nucleoside diphosphate kinase B with heterotrimeric G protein betagamma dimers: consequences on G protein activation and stability (2007), Naunyn Schmiedebergs Arch. Pharmacol., 374, 373-383.
[Hammargren 2007b] Hammargren, J.; Sundstroem, J.; Johansson, M.; Bergman, P.; Knorpp, C. On the phylogeny, expression and targeting of plant nucleoside diphosphate kinases (2007), Physiol. Plant., 129, 79-89.
[Hammargren 2008] Hammargren, J.; Rosenquist, S.; Jansson, C.; Knorpp, C. A novel connection between nucleotide and carbohydrate metabolism in mitochondria: sugar regulation of the Arabidopsis nucleoside diphosphate kinase 3a gene (2008), Plant Cell Rep., 27, 529-534.
[Johansson 2008] Johansson, M.; Hammargren, J.; Uppsaell, E.; MacKenzie, A.; Knorpp, C. The activities of nucleoside diphosphate kinase and adenylate kinase are influenced by their interaction (2008), Plant Sci., 174, 192-199.
[Tokunaga 2008b] Tokunaga, H.; Arakawa, T.; Tokunaga, M. Engineering of halophilic enzymes: two acidic amino acid residues at the carboxy-terminal region confer halophilic characteristics to Halomonas and Pseudomonas nucleoside diphosphate kinases (2008), Protein Sci., 17, 1603-1610.
[Tang 2008] Tang, L.; Kim, M.D.; Yang, K.S.; Kwon, S.Y.; Kim, S.H.; Kim, J.S.; Yun, D.J.; Kwak, S.S.; Lee, H.S. Enhanced tolerance of transgenic potato plants overexpressing nucleoside diphosphate kinase 2 against multiple environmental stresses (2008), Transgenic Res., 17, 705-715.
[Yamamura 2009] Yamamura, A.; Ichimura, T.; Kamekura, M.; Mizuki, T.; Usami, R.; Makino, T.; Ohtsuka, J.; Miyazono, K.; Okai, M.; Nagata, K.; Tanokura, M. Molecular mechanism of distinct salt-dependent enzyme activity of two halophilic nucleoside diphosphate kinases (2009), Biophys. J., 96, 4692-4700.
[Treharne 2009] Treharne, K.J.; Best, O.G.; Mehta, A. The phosphorylation status of membrane-bound nucleoside diphosphate kinase in epithelia and the role of AMP (2009), Mol. Cell. Biochem., 329, 107-114.
[Misra 2009] Misra, G.; Aggarwal, A.; Dube, D.; Zaman, M.S.; Singh, Y.; Ramachandran, R. Crystal structure of the Bacillus anthracis nucleoside diphosphate kinase and its characterization reveals an enzyme adapted to perform under stress conditions (2009), Proteins, 76, 496-506.
[Ishibashi 2012] Ishibashi, M.; Uchino, M.; Arai, S.; Kuroki, R.; Arakawa, T.; Tokunaga, M. Reduction of salt-requirement of halophilic nucleoside diphosphate kinase by engineering S-S bond (2012), Arch. Biochem. Biophys., 525, 47-52.
[Tokunaga 2010] Tokunaga, H.; Izutsu, K.; Arai, S.; Yonezawa, Y.; Kuroki, R.; Arakawa, T.; Tokunaga, M. Dimer-tetramer assembly of nucleoside diphosphate kinase from moderately halophilic bacterium Chromohalobacter salexigens DSM3043: Both residues 134 and 136 are critical for the tetramer assembly (2010), Enzyme Microb. Technol., 46, 129-135.
[Ishibashi 2011] Ishibashi, M.; Ida, K.; Tatsuda, S.; Arakawa, T.; Tokunaga, M. Interaction of hexa-His tag with acidic amino acids results in facilitated refolding of halophilic nucleoside diphosphate kinase (2011), Int. J. Biol. Macromol., 49, 778-783.
[Arumugam 2012] Arumugam, M.; Ajitkumar, P. Histidine 117 in the His-Gly-Ser-Asp motif is required for the biochemical activities of nucleoside diphosphate kinase of Mycobacterium smegmatis (2012), Open Biochem. J., 6, 71-77.
[Haque 2010] Haque, M.E.; Yoshida, Y.; Hasunuma, K. ROS resistance in Pisum sativum cv. Alaska: the involvement of nucleoside diphosphate kinase in oxidative stress responses via the regulation of antioxidants (2010), Planta, 232, 367-382.
[Georgescauld 2013] Georgescauld, F.; Moynie, L.; Habersetzer, J.; Cervoni, L.; Mocan, I.; Borza, T.; Harris, P.; Dautant, A.; Lascu, I. Intersubunit ionic interactions stabilize the nucleoside diphosphate kinase of Mycobacterium tuberculosis (2013), PLoS ONE, 8, e57867.
[Arai 2012] Arai, S.; Yonezawa, Y.; Okazaki, N.; Matsumoto, F.; Tamada, T.; Tokunaga, H.; Ishibashi, M.; Blaber, M.; Tokunaga, M.; Kuroki, R. A structural mechanism for dimeric to tetrameric oligomer conversion in Halomonas sp. nucleoside diphosphate kinase (2012), Protein Sci., 21, 498-510.
[Ishibashi 2013] Ishibashi, M.; Hayashi, T.; Yoshida, C.; Tokunaga, M. Increase of salt dependence of halophilic nucleoside diphosphate kinase caused by a single amino acid substitution (2013), Extremophiles, 17, 585-591.
[Ishibashi 2009] Ishibashi, M.; Iwasa, T.; Kumeda, K.; Arakawa, T.; Tokunaga, M. Effects of mutations at Gly114 on the stability and refolding of Haloarchaeal nucleoside diphosphate kinase in low salt solution (2009), Int. J. Biol. Macromol., 44, 361-364.
[Pédelacq 2005] Pédelacq, J.D.; Waldo, G.S.; Cabantous, S.; Liong, E.C.; Terwilliger, T.C. Structural and functional features of an NDP kinase from the hyperthermophile crenarchaeon Pyrobaculum aerophilum (2005), Protein Sci., 14, 2562-2573.
[Georgescauld 2014] Georgescauld, F.; Moynie, L.; Habersetzer, J.; Dautant, A. Structure of Mycobacterium tuberculosis nucleoside diphosphate kinase R80N mutant in complex with citrate (2014), Acta Crystallogr. Sect. F, 70, 40-43.
[Pereira 2014] Pereira, C.A.; Reigada, C.; Saye, M.; Digirolamo, F.A.; Miranda, M.R. Cytosolic Trypanosoma cruzi nucleoside diphosphate kinase generates large granules that depend on its quaternary structure (2014), Exp. Parasitol., 142, 43-50.
[Kim 2014] Kim, Y.J.; Lee, J.H.; Lee, Y.; Jia, J.; Paek, S.H.; Kim, H.B.; Jin, S.; Ha, U.H. Nucleoside diphosphate kinase and flagellin from Pseudomonas aeruginosa induce interleukin 1 expression via the Akt/NF-kappaB signaling pathways (2014), Infect. Immun., 82, 3252-3260.
[Tokunaga 2014] Tokunaga, H.; Arakawa, T.; Tokunaga, M. Cys139Ser mutation in dimeric nucleoside diphosphate kinase generates catalytically competent monomer (2014), Int. J. Biol. Macromol., 66, 66-73.
[Sun 2013] Sun, J.; Singh, V.; Lau, A.; Stokes, R.W.; Obregon-Henao, A.; Orme, I.M.; Wong, D.; Av-Gay, Y.; Hmama, Z. Mycobacterium tuberculosis nucleoside diphosphate kinase inactivates small GTPases leading to evasion of innate immunity (2013), PLoS Pathog., 9, e1003499.
[Hu 2015] Hu, Y.; Feng, F.; Liu, Y. Structural and functional characterization of Acinetobacter baumannii nucleoside diphosphate kinase (2015), Prog. Biochem. Biophys., 42, 260-267.
[Yonezawa 2015] Yonezawa, Y.; Nagayama, A.; Tokunaga, H.; Ishibashi, M.; Arai, S.; Kuroki, R.; Watanabe, K.; Arakawa, T.; Tokunaga, M. Nucleoside diphosphate kinase from psychrophilic Pseudoalteromonas sp. AS-131 isolated from antarctic ocean (2015), Protein J., 34, 275-283.
[Hu 2019] Hu, Y.; Jia, X.; Lu, Z.; Han, L. Characterization of crystal structure and key residues of Aspergillus fumigatus nucleoside diphosphate kinase (2019), Biochem. Biophys. Res. Commun., 511, 148-153 .
[Hetmann 2016] Hetmann, A.; Wujak, M.; Kowalczyk, S. Protein transphosphorylation during the mutual interaction between phytochrome A and a nuclear isoform of nucleoside diphosphate kinase is regulated by red light (2016), Biochemistry (Moscow), 81, 1153-1162.
[Dautant 2019] Dautant, A.; Henri, J.; Wales, T.E.; Meyer, P.; Engen, J.R.; Georgescauld, F. Remodeling of the binding site of nucleoside diphosphate kinase revealed by X-ray structure and H/D exchange (2019), Biochemistry, 58, 1440-1449 .
[Los Milagros Camara 2017] Los Milagros Camara, M.; Bouvier, L.; Reigada, C.; Digirolamo, F.A.; Saye, M.; Pereira, C.A. A novel stage-specific glycosomal nucleoside diphosphate kinase from Trypanosoma cruzi (2017), Folia Parasitol., 64, 0006 .
[Zhou 2017] Zhou, K.; Xia, J.; Wang, Y.; Ma, T.; Li, Z. A young seedling Stripe2 phenotype in rice is caused by mutation of a chloroplast-localized nucleoside diphosphate kinase 2 required for chloroplast biogenesis (2017), Genet. Mol. Biol., 40, 630-642 .
[Adam 2020] Adam, K.; Lesperance, J.; Hunter, T.; Zage, P. The potential functional roles of NME1 histidine kinase activity in neuroblastoma pathogenesis (2020), Int. J. Mol. Sci., 21, 3319 .
[Luzarowski 2017] Luzarowski, M.; Kosmacz, M.; Sokolowska, E.; Jasinska, W.; Willmitzer, L.; Veyel, D.; Skirycz, A. Affinity purification with metabolomic and proteomic analysis unravels diverse roles of nucleoside diphosphate kinases (2017), J. Exp. Bot., 68, 3487-3499 .
[Lacombe 2018] Lacombe, M.L.; Tokarska-Schlattner, M.; Boissan, M.; Schlattner, U. The mitochondrial nucleoside diphosphate kinase (NDPK-D/NME4), a moonlighting protein for cell homeostasis (2018), Lab. Invest., 98, 582-588 .
[Dorion 2018] Dorion, S.; Rivoal, J. Plant nucleoside diphosphate kinase 1 A housekeeping enzyme with moonlighting activity (2018), Plant Signal. Behav., 13, e1475804 .